Curated chemical-gene interactions, Comparative Toxicogenomics Database
Organism: Homo sapiens

The compound results in increased activity of protein:
- CASP3, CASP7 (PMID 10487526)
- HIF1A (PMID 18385176)

The compound binds to protein:
- TOP2A, TOP2B (PMID 17875725)

The compound results in increased expression of protein:
- ABCB1 (PMID 18385176)

The compound affects the expression of:
- JUN (PMID 10487526)

The compound affects the activity of:
- MAPK8 (PMID 10487526)

The compound affects the activity of protein:
- TP53 (PMID 35435491)

Interactions in context:
- ferric nitrilotriacetate inhibits the reaction [the compound results in increased expression of ABCB1 protein] (PMID 18385176)
- the compound inhibits the reaction [Iron binds to [FTL protein binds to FTMT protein]] (PMID 12644586)
- ferric nitrilotriacetate inhibits the reaction [the compound results in increased activity of HIF1A protein] (PMID 18385176)

Effects on cell and tissue processes:
- the compound results in increased apoptotic DNA fragmentation, in Cell Line, Tumor (PMID 10487526)
- Imatinib Mesylate inhibits the reaction [the compound results in increased apoptotic process], in Myeloid Progenitor Cells, Cell Line, Tumor (PMID 11179439)
- the compound results in increased apoptotic process, in Cell Line, Tumor (PMID 10487526)
- the compound results in increased apoptotic process, in Myeloid Progenitor Cells, Cell Line, Tumor (PMID 11179439)
- the compound affects cell cycle, in Myeloid Progenitor Cells, Cell Line, Tumor (PMID 11179439)
- the compound results in increased cell differentiation, in Myeloid Progenitor Cells, Cell Line, Tumor (PMID 11179439)

Compound: Razoxane (MeSH D011929)
